Hereditary Coproporphyria (HCP)
Source: PathBank, through Pathway Commons. Organism: Homo sapiens.
Genes (16): ALAD, ALAS1, BLVRA, COX10, COX15, CPOX, FECH, FLVCR2, FTMT, GUSB, HMBS, HMOX1, PPOX, UGT2B11, UROD, UROS
Small molecules (34): 2-trans,6-trans-farnesyl diphosphate; 5-aminolevulinic acid; UDP; UDP-alpha-D-glucuronic acid; Urobilinogen; alcohol; ammonia; bilirubin IXalpha; biliverdin; bis(beta-glucosyluronic acid)bilirubin; carbon monoxide; coproporphyrin I; coproporphyrin III; coproporphyrinogen I; coproporphyrinogen III; dihydrogen; ferroheme a; ferroheme b; glycine; heme o; hydrogen acceptor; hydrogen donor; hydrogen peroxide; iron(2+); iron(3+); porphobilinogen; preuroporphyrinogen; protoporphyrin; protoporphyrinogen; succinyl-CoA; uroporphyrin I; uroporphyrin III; uroporphyrinogen I; uroporphyrinogen III
These relations were computed from reaction records, so a cited paper may support only one of the underlying steps.

Binary relations derived from the pathway's reactions:
ALAD catalyses a step that precedes the step catalysed by HMBS [PMID 457661, 2875434, 6769048, 7354069, 7354072, 10706561 and 4 more].
ALAS1 catalyses a step that precedes the step catalysed by ALAD [PMID 457661, 2095458, 11032836].
BLVRA catalyses a step that precedes the step catalysed by UGT2B11.
FECH catalyses a step that precedes the step catalysed by CPOX, FLVCR2.
FTMT catalyses a step that precedes the step catalysed by CPOX, FECH.
HMBS catalyses a step that precedes the step catalysed by UROS [PMID 2875434, 3174619, 3805019, 6769048, 7354069, 7592565 and 2 more].
HMOX1 catalyses a step that precedes the step catalysed by BLVRA [PMID 7656592, 7929092, 8117274, 8424666, 8631357, 9380736 and 7 more].
UGT2B11 catalyses a step that precedes the step catalysed by GUSB.
UROS catalyses a step that precedes the step catalysed by UROD [PMID 3015909, 3174619, 3805019, 6822570, 7592565, 8644733 and 3 more].
succinyl-CoA is consumed under control of ALAS1.
glycine is consumed under control of ALAS1 [PMID 2263504].
protoporphyrin is consumed under control of FECH.
protoporphyrinogen is consumed under control of PPOX.
Each of uroporphyrinogen III, uroporphyrinogen I is consumed under control of UROD.
coproporphyrinogen III is consumed under control of CPOX [PMID 19339664].
preuroporphyrinogen is consumed under control of UROS.
Each of bilirubin IXalpha, UDP-alpha-D-glucuronic acid is consumed under control of UGT2B11.
biliverdin is consumed under control of BLVRA.
porphobilinogen is consumed under control of HMBS.
2-trans,6-trans-farnesyl diphosphate is consumed under control of COX10.
hydrogen donor is consumed under control of HMOX1.
5-aminolevulinic acid is consumed under control of ALAD [PMID 8687997, 30025905].
ferroheme b is consumed under control of COX10; HMOX1 [PMID 16356137].
dihydrogen is consumed under control of CPOX.
bis(beta-glucosyluronic acid)bilirubin is consumed under control of GUSB.
heme o is consumed under control of COX15.
iron(2+) is consumed under control of FECH [PMID 3327432, 8276824, 11175906].
iron(3+) is consumed under control of FTMT [PMID 2154449, 9162052, 9722559, 16405854].
succinyl-CoA is used to produce 5-aminolevulinic acid.
glycine is used to produce 5-aminolevulinic acid [PMID 2263504].
protoporphyrin is used to produce dihydrogen, ferroheme b.
protoporphyrinogen is used to produce hydrogen peroxide, protoporphyrin.
uroporphyrinogen III is used to produce coproporphyrinogen III, uroporphyrin III.
coproporphyrinogen III is used to produce coproporphyrin III, protoporphyrinogen.
preuroporphyrinogen is used to produce uroporphyrinogen I, uroporphyrinogen III.
Each of bilirubin IXalpha, UDP-alpha-D-glucuronic acid is used to produce UDP, bis(beta-glucosyluronic acid)bilirubin.
biliverdin is used to produce bilirubin IXalpha.
porphobilinogen is used to produce ammonia, preuroporphyrinogen.
2-trans,6-trans-farnesyl diphosphate is used to produce heme o.
hydrogen donor is used to produce biliverdin, carbon monoxide, hydrogen acceptor, iron(2+).
5-aminolevulinic acid is used to produce porphobilinogen.
ferroheme b is used to produce biliverdin, heme o, hydrogen acceptor; carbon monoxide, iron(2+) [PMID 16356137].
dihydrogen is used to produce protoporphyrinogen.
bis(beta-glucosyluronic acid)bilirubin is used to produce Urobilinogen, alcohol.
heme o is used to produce ferroheme a.
coproporphyrinogen I is used to produce coproporphyrin I [PMID 11281297].
uroporphyrinogen I is used to produce uroporphyrin I; coproporphyrinogen I [PMID 17360334].
iron(2+) is used to produce ferroheme b [PMID 7983009]; dihydrogen.
iron(3+) is used to produce dihydrogen; iron(2+) [PMID 2154449, 9162052, 9722559, 11230685, 12755454, 16227996 and 6 more].
ALAD controls production of porphobilinogen.
ALAS1 controls production of 5-aminolevulinic acid [PMID 2263504].
BLVRA controls production of bilirubin IXalpha.
COX10 controls production of heme o.
COX15 controls production of ferroheme a [PMID 12474143].
CPOX controls production of protoporphyrinogen [PMID 11248690, 19339664].
FECH controls production of dihydrogen, ferroheme b.
FTMT controls production of dihydrogen; iron(2+) [PMID 2154449, 9162052, 9722559, 16405854].
GUSB controls production of Urobilinogen, alcohol.
HMBS controls production of ammonia, preuroporphyrinogen.
HMOX1 controls production of biliverdin, hydrogen acceptor; carbon monoxide [PMID 9380736, 10467099, 11880364, 12783778, 15582353, 16356137 and 4 more]; iron(2+) [PMID 9380736, 10467099, 16356137, 19556236].
PPOX controls production of protoporphyrin; hydrogen peroxide [PMID 8771201, 23467411].
UGT2B11 controls production of UDP [PMID 8687483, 16258079]; bis(beta-glucosyluronic acid)bilirubin.
UROD controls production of coproporphyrinogen I, coproporphyrinogen III.
UROS controls production of uroporphyrinogen III.
succinyl-CoA reacts with glycine.
protoporphyrin reacts with iron(2+).
coproporphyrinogen III reacts with dihydrogen.
bilirubin IXalpha reacts with UDP-alpha-D-glucuronic acid.
Each of 2-trans,6-trans-farnesyl diphosphate, hydrogen donor reacts with ferroheme b.
FLVCR2 controls transport of the chemical ferroheme b.